Mechanisms by which CD44 can modulate cell death
Multifaceted regulation of T cells by CD44. Bas JG Baaten, et al. Commun Integr Biol. 2010 Nov-Dec;3(6):508-512. PMC3038050, F1

Potential mechanisms by which CD44 can modulate cell death. (A) CD44 may inhibit apoptosis by sequestering FAS and thereby preventing assembly of death-inducing signaling complex (DISC). Without DISC formation, Fas ligand (FasL) cannot engage FAS, which precludes downstream activation of caspases that would lead to apoptosis. (B) Ligation of CD44 (e.g., through HA) can facilitate aggregation of CD44-integrin-kinase signaling components in lipid rafts. Src family kinases, such as Lck, associate with the cytoplasmic tail of CD44 and activate the PI3K/Akt signaling pathway. Alternatively, binding of either CD44 or VLA-4, which form a heterodimer at the cell surface, could activate PI3K through FAK. Activation of PI3K/Akt is associated with cell survival. Akt can inhibit Fas-mediated CD4 T-cell death by interfering with DISC assembly. In addition, the mTOR pathway may be engaged to support the survival and expansion of T cells.

Automatic matches of the figure's words to Homo sapiens gene names (unchecked): CD44, FAS, FADD, MTOR, ECD
